Causal activity model. Organism: Danio rerio.

1. activity of cdan1 [PMID 34234691]
   occurs in: intermediate cell mass of mesoderm [PMID 34234691]
   is causally upstream of or within step 2 (primitive erythrocyte differentiation) [PMID 34234691]
2. primitive erythrocyte differentiation
   occurs in: intermediate cell mass of mesoderm [PMID 34234691]

Gene products: cdan1

Model: primitive erythropoiesis enabled by cdan1 Drer